Target: HSD17B12
Organism: Homo sapiens
Identifier: Q53GQ0
Protein name: Very-long-chain 3-oxoacyl-CoA reductase

Regulation collected from pathway and interaction resources:
- AR (Androgen receptor) regulates transcription of HSD17B12 [HTRIdb; PMID 20610535]

Intercellular roles and location: extracellular, intracellular, transmembrane, transmembrane predicted